Ortholog: multifunctional beta-oxidation protein
KEGG ortholog K14729
Symbol: FOX2
EC: 4.2.1.-, 1.1.1.-

## Reactions catalysed
3-Hydroxypropionyl-CoA <=> Propenoyl-CoA + H2O (R03045)

## Pathways
beta-Alanine metabolism (map00410)
Propanoate metabolism (map00640)
Metabolic pathways (map01100)
Carbon metabolism (map01200)
Peroxisome - yeast (map04149)

## Modules
Malonate semialdehyde pathway, propanoyl-CoA => acetyl-CoA (M00013)

## Genes in model organisms
Saccharomyces cerevisiae (budding yeast): FOX2

## Cross-references
COG: COG1028 COG2030

## References
Hiltunen JK et al. Peroxisomal multifunctional beta-oxidation protein of Saccharomyces cerevisiae. Molecular analysis of the fox2 gene and gene product. J Biol Chem 267:6646-53 (1992) PMID:1551874
Otzen C et al. Candida albicans utilizes a modified beta-oxidation pathway for the degradation of toxic propionyl-CoA. J Biol Chem 289:8151-69 (2014) doi:10.1074/jbc.M113.517672
